Klra8 (MGI:MGI:102968)
Organism: Mus musculus
Type: Gene Ontology causal activity model

Annotated activities:
- Klra8 acts causally upstream of or within response to virus [PMID 1378069]
Other statements:
- Klra8 (located in plasma membrane) [PMID 11290784]